LINC02529 (Homo sapiens): relations recorded in Comparative Toxicogenomics Database

LINC02529 is affected by benzo[e]pyrene [PMID 30157460]; methapyrilene [PMID 30157460].